Drug: Carmofur (JP18/INN)
KEGG drug D01784
Also called: Mifurol (TN)

Properties
Formula: C11H16FN3O3
Exact mass: 257.1176
Mol weight: 257.26

Efficacy
Antineoplastic, Antimetabolite

Targets
TYMS

Pathways of the targets
Pyrimidine metabolism (hsa00240)
One carbon pool by folate (hsa00670)

Interactions
Drug interaction

Class
Antineoplastic
DG02018  Antimetabolite
DG01958  Nucleic acid derivative, antineoplastic
DG01935  Fluoropyrimidine antineoplastic

Classification
Anatomical Therapeutic Chemical (ATC) classification > L ANTINEOPLASTIC AND IMMUNOMODULATING AGENTS > L01 ANTINEOPLASTIC AGENTS > L01B ANTIMETABOLITES > L01BC Pyrimidine analogues > L01BC04 Carmofur
Drug groups > Antineoplastic > DG02018  Antimetabolite > DG01958  Nucleic acid derivative, antineoplastic > DG01935  Fluoropyrimidine antineoplastic
Target-based classification of drugs > Enzymes > Transferases (EC2) > Methyltransferases > TYMS
Drugs listed in the Japanese Pharmacopoeia > Chemicals
Prodrugs [br08324.html]

Comment
Active form of prodrug: Fluorouracil
Same as: C13252
ATC code: L01BC04

Cross-references
CAS: 61422-45-5
PubChem: 7848846
ChEBI: 31360
LigandBox: D01784
NIKKAJI: J1.101K
